(R)-(+)-Citronellal (cpd06739) in ModelSEED biochemistry

formula C10H18O, charge 0, mass 154.0; SMILES CC(C)=CCC[C@@H](C)CC=O; InChIKey NEHNMFOYXAPHSD-SNVBAGLBSA-N

Synonyms: (3R)-(+)-citronellal; (3R)-3,7-dimethyl-6-octenal; (R)-3,7-dimethyloct-6-enal

KEGG C09848; MetaCyc CPD-12885

Formed in:
- NADP + beta-Citronellol <=> NADPH + H+ + (R)-(+)-Citronellal (rxn07873, EC 1.1.1.183, 1.1.1.71)
- NAD + beta-Citronellol <=> NADH + H+ + (R)-(+)-Citronellal (rxn35926, EC 1.1.1.71)
- NADP + H+ + (+)-Thujan-3-ol <=> NADPH + (R)-(+)-Citronellal (rxn35933, EC 1.1.1.71)
- NAD + H+ + (+)-Thujan-3-ol <=> NADH + (R)-(+)-Citronellal (rxn35934, EC 1.1.1.71)
- NADP + H+ + (-)-thujan-3-ol <=> NADPH + (R)-(+)-Citronellal (rxn35937, EC 1.1.1.71)
- NAD + H+ + (-)-thujan-3-ol <=> NADH + (R)-(+)-Citronellal (rxn35938, EC 1.1.1.71)
- NADP + H+ + Fenchyl alcohol <=> NADPH + (R)-(+)-Citronellal (rxn35957, EC 1.1.1.71)
- NAD + H+ + Fenchyl alcohol <=> NADH + (R)-(+)-Citronellal (rxn35958, EC 1.1.1.71)
- NADP + H+ + Nerol <=> NADPH + (R)-(+)-Citronellal (rxn35959, EC 1.1.1.71)
- NAD + H+ + Nerol <=> NADH + (R)-(+)-Citronellal (rxn35960, EC 1.1.1.71)
- NADP + (-)-Citronellol <=> NADPH + H+ + (R)-(+)-Citronellal (rxn35961, EC 1.1.1.71)
- NAD + (-)-Citronellol <=> NADH + H+ + (R)-(+)-Citronellal (rxn35962, EC 1.1.1.71)
- NADP + 3 H+ + hotrienol <=> NADPH + (R)-(+)-Citronellal (rxn35963, EC 1.1.1.71)
- NAD + 3 H+ + hotrienol <=> NADH + (R)-(+)-Citronellal (rxn35964, EC 1.1.1.71)
- NADP + 3 H+ + (-)-ipsdienol <=> NADPH + (R)-(+)-Citronellal (rxn35969, EC 1.1.1.71)
- NAD + 3 H+ + (-)-ipsdienol <=> NADH + (R)-(+)-Citronellal (rxn35970, EC 1.1.1.71)
- NADP + 3 H+ + (+)-ipsdienol <=> NADPH + (R)-(+)-Citronellal (rxn35971, EC 1.1.1.71)
- NAD + 3 H+ + (+)-ipsdienol <=> NADH + (R)-(+)-Citronellal (rxn35972, EC 1.1.1.71)
- NADP + H+ + (-)-Linalool <=> NADPH + (R)-(+)-Citronellal (rxn35973, EC 1.1.1.71)
- NAD + H+ + (-)-Linalool <=> NADH + (R)-(+)-Citronellal (rxn35974, EC 1.1.1.71)
- NADP + H+ + (+)-Linalool <=> NADPH + (R)-(+)-Citronellal (rxn35975, EC 1.1.1.71)
- NAD + H+ + (+)-Linalool <=> NADH + (R)-(+)-Citronellal (rxn35976, EC 1.1.1.71)
- NADP + H+ + Geraniol <=> NADPH + (R)-(+)-Citronellal (rxn35979, EC 1.1.1.71)
- NAD + H+ + Geraniol <=> NADH + (R)-(+)-Citronellal (rxn35980, EC 1.1.1.71)
Consumed in:
- H2O + NAD + (R)-(+)-Citronellal => NADH + 2 H+ + Citronellate (rxn07876, EC 1.2.1.-)
- (R)-(+)-Citronellal => Geranyldiphosphate (rxn11909)
- NADPH + H+ + (R)-(+)-Citronellal => NADP + L-Menthol (rxn35701, EC 1.1.1.71)
- NADH + H+ + (R)-(+)-Citronellal => NAD + L-Menthol (rxn35702, EC 1.1.1.71)
- NADPH + (R)-(+)-Citronellal => NADP + H+ + (1S,2S,4S)-Dihydrocarveol (rxn35754, EC 1.1.1.71)
- NADH + (R)-(+)-Citronellal => NAD + H+ + (1S,2S,4S)-Dihydrocarveol (rxn35755, EC 1.1.1.71)
- NADPH + (R)-(+)-Citronellal => NADP + H+ + (1R,2R,4R)-Dihydrocarveol (rxn35764, EC 1.1.1.71)
- NADH + (R)-(+)-Citronellal => NAD + H+ + (1R,2R,4R)-Dihydrocarveol (rxn35765, EC 1.1.1.71)
- NADPH + (R)-(+)-Citronellal => NADP + H+ + (1S,2S,4R)-Iso-dihydrocarveol (rxn35774, EC 1.1.1.71)
- NADH + (R)-(+)-Citronellal => NAD + H+ + (1S,2S,4R)-Iso-dihydrocarveol (rxn35775, EC 1.1.1.71)
- NADPH + (R)-(+)-Citronellal => NADP + H+ + (1R,2S,4R)-Neo-dihydrocarveol (rxn35784, EC 1.1.1.71)
- NADH + (R)-(+)-Citronellal => NAD + H+ + (1R,2S,4R)-Neo-dihydrocarveol (rxn35785, EC 1.1.1.71)
- NADPH + (R)-(+)-Citronellal => NADP + H+ + (1S,2R,4R)-Neoiso-dihydrocarveol (rxn35794, EC 1.1.1.71)
- NADH + (R)-(+)-Citronellal => NAD + H+ + (1S,2R,4R)-Neoiso-dihydrocarveol (rxn35795, EC 1.1.1.71)
- NADPH + (R)-(+)-Citronellal => NADP + H+ + (1R,2R,4S)-Iso-dihydrocarveol (rxn35804, EC 1.1.1.71)
- NADH + (R)-(+)-Citronellal => NAD + H+ + (1R,2R,4S)-Iso-dihydrocarveol (rxn35805, EC 1.1.1.71)
- NADPH + (R)-(+)-Citronellal => NADP + H+ + (1R,2S,4S)- Neoiso-dihydrocarveol (rxn35814, EC 1.1.1.71)
- NADH + (R)-(+)-Citronellal => NAD + H+ + (1R,2S,4S)- Neoiso-dihydrocarveol (rxn35815, EC 1.1.1.71)
- NADPH + (R)-(+)-Citronellal => NADP + H+ + (1S,2R,4S)-Neo-dihydrocarveol (rxn35824, EC 1.1.1.71)
- NADH + (R)-(+)-Citronellal => NAD + H+ + (1S,2R,4S)-Neo-dihydrocarveol (rxn35825, EC 1.1.1.71)
- NADPH + (R)-(+)-Citronellal => NADP + 3 H+ + (4R,6R)-cis-Carveol (rxn35834, EC 1.1.1.71)
- NADH + (R)-(+)-Citronellal => NAD + 3 H+ + (4R,6R)-cis-Carveol (rxn35835, EC 1.1.1.71)
- NADPH + (R)-(+)-Citronellal => NADP + 3 H+ + (-)-trans-Carveol (rxn35844, EC 1.1.1.71)
- NADH + (R)-(+)-Citronellal => NAD + 3 H+ + (-)-trans-Carveol (rxn35845, EC 1.1.1.71)
- NADPH + (R)-(+)-Citronellal => NADP + 3 H+ + (4S,6S)-cis-Carveol (rxn35854, EC 1.1.1.71)
- NADH + (R)-(+)-Citronellal => NAD + 3 H+ + (4S,6S)-cis-Carveol (rxn35855, EC 1.1.1.71)
- NADPH + (R)-(+)-Citronellal => NADP + H+ + (R)-(+)-alpha-Terpineol (rxn35935, EC 1.1.1.71)
- NADH + (R)-(+)-Citronellal => NAD + H+ + (R)-(+)-alpha-Terpineol (rxn35936, EC 1.1.1.71)
- NADPH + (R)-(+)-Citronellal => NADP + H+ + d-Borneol (rxn35939, EC 1.1.1.71)
- NADH + (R)-(+)-Citronellal => NAD + H+ + d-Borneol (rxn35940, EC 1.1.1.71)
- NADPH + H+ + (R)-(+)-Citronellal => NADP + (+)-Neomenthol (rxn35941, EC 1.1.1.71)
- NADH + H+ + (R)-(+)-Citronellal => NAD + (+)-Neomenthol (rxn35942, EC 1.1.1.71)
- NADPH + (R)-(+)-Citronellal => NADP + H+ + (-)-Borneol (rxn35943, EC 1.1.1.71)
- NADH + (R)-(+)-Citronellal => NAD + H+ + (-)-Borneol (rxn35944, EC 1.1.1.71)
- NADPH + (R)-(+)-Citronellal => NADP + 3 H+ + (+)-trans-Carveol (rxn35945, EC 1.1.1.71)
- NADH + (R)-(+)-Citronellal => NAD + 3 H+ + (+)-trans-Carveol (rxn35946, EC 1.1.1.71)
- NADPH + (R)-(+)-Citronellal => NADP + 3 H+ + Perillyl alcohol (rxn35947, EC 1.1.1.71)
- NADH + (R)-(+)-Citronellal => NAD + 3 H+ + Perillyl alcohol (rxn35948, EC 1.1.1.71)
- NADPH + (R)-(+)-Citronellal => NADP + 3 H+ + (-)-trans-Isopiperitenol (rxn35949, EC 1.1.1.71)
- NADH + (R)-(+)-Citronellal => NAD + 3 H+ + (-)-trans-Isopiperitenol (rxn35950, EC 1.1.1.71)
- NADPH + (R)-(+)-Citronellal => NADP + H+ + (L)-alpha-Terpineol (rxn35951, EC 1.1.1.71)
- NADH + (R)-(+)-Citronellal => NAD + H+ + (L)-alpha-Terpineol (rxn35952, EC 1.1.1.71)
- NADPH + H+ + (R)-(+)-Citronellal => NADP + (+)-isomenthol (rxn35953, EC 1.1.1.71)
- NADH + H+ + (R)-(+)-Citronellal => NAD + (+)-isomenthol (rxn35954, EC 1.1.1.71)
- NADPH + H+ + (R)-(+)-Citronellal => NADP + (+)-neoisomenthol (rxn35955, EC 1.1.1.71)
- NADH + H+ + (R)-(+)-Citronellal => NAD + (+)-neoisomenthol (rxn35956, EC 1.1.1.71)
- NADPH + (R)-(+)-Citronellal => NADP + 3 H+ + (+)-cis-verbenol (rxn35965, EC 1.1.1.71)
- NADH + (R)-(+)-Citronellal => NAD + 3 H+ + (+)-cis-verbenol (rxn35966, EC 1.1.1.71)
- NADPH + (R)-(+)-Citronellal => NADP + 3 H+ + (+)-trans-verbenol (rxn35967, EC 1.1.1.71)
- NADH + (R)-(+)-Citronellal => NAD + 3 H+ + (+)-trans-verbenol (rxn35968, EC 1.1.1.71)
- NADPH + (R)-(+)-Citronellal => NADP + 3 H+ + Neral (rxn35977, EC 1.1.1.71)
- NADH + (R)-(+)-Citronellal => NAD + 3 H+ + Neral (rxn35978, EC 1.1.1.71)
- H2O + NADP + (R)-(+)-Citronellal => NADPH + 6 H+ + Perillic acid (rxn36430, EC 1.2.1.5)
- H2O + NAD + (R)-(+)-Citronellal => NADH + 6 H+ + Perillic acid (rxn36431, EC 1.2.1.5)
- H2O + NADP + (R)-(+)-Citronellal => NADPH + Decanoate (rxn36479, EC 1.2.1.5)
- H2O + NAD + (R)-(+)-Citronellal => NADH + Decanoate (rxn36480, EC 1.2.1.5)